ITGA2-ITGB1-CD47 complex
Homo sapiens, CORUM

Integrin-associated protein (IAP/CD47) augments the function of alpha2-beta1 integrin in smooth muscle cells (SMC), resulting in enhanced chemotaxis toward soluble collagen.

Synonyms: integrin complex
Functions: chemotaxis
Purification: coimmunoprecipitation
Reference: PMID 10397731

Subunits (3):
- CD47 (CD47 molecule): Leukocyte surface antigen CD47
- ITGA2 (integrin subunit alpha 2): Integrin alpha-2
- ITGB1 (integrin subunit beta 1): Integrin beta-1
